iEC042_1314: Glutamate metabolism
Organism: Escherichia coli 042
1 reaction and 2 genes.

reaction | equation | compartment | EC | gene rule | PMID
Glutamate synthase (NADPH) | 2-Oxoglutarate + L-Glutamine + H+ + NADPH → 2 L-Glutamate + NADP+ | cytosol | 1.4.1.13 | gltB [EC042_3502] and gltD [EC042_3503] | -